DNA glycosylases
Signalling relations curated in SPIKE. Organism: Homo sapiens.

- Family with members: TDG, SMUG1, MPG, OGG1, MUTYH, UNG, NEIL3, CCNO, MBD4, NEIL1, NEIL2, NTHL1
- Upstream: Damaged DNA bases activates (+) DNA glycosylases by physical interaction, acting on CCNO [Maynard 2009, PMID 18978338]
- Upstream: APEX1 activates (+) DNA glycosylases, acting on CCNO [Zharkov 2008, PMID 18259689]
- Downstream: DNA glycosylases activates (+) the regulation of AP by Damaged DNA bases, acting on Damaged DNA bases [Maynard 2009, PMID 18978338]
- Downstream: DNA glycosylases activates (+) Damaged DNA bases [McCullough 1999, PMID 10872450]